Pathway figure: Summary of detected genes associated with the MTX toxicity in RA patients in previous studies
Paper: Polymorphisms and pharmacogenomics for the toxicity of methotrexate monotherapy in patients with rheumatoid arthritis. Qi Qiu, et al. Medicine (Baltimore). 2017 Mar;96(11):e6337. PMC5369916, F4
Candidate Homo sapiens genes, from OCR of the figure and alias matching: SLC16A7, ABCC1, ABCC2, RFC1, SLC46A1, ABCB1, ABCG2, ITPA, FPGS, GGH, AMPD1, ADA, ATIC, CCND1, DHFR, TYMS, MTRR, MTHFR, HLA-DRB1, CBS

Caption: Summary of detected genes associated with the MTX toxicity in RA patients in previous studies. Schematic representation of the intracellular folate biosynthetic pathway and the genes detected in previous studies (in green). ABCC1–4, ABCB1, and ABCG2 = adenosine triphosphate-binding cassette (ABC) transporters, ADA = adenosine deaminase, ADP = adenosine diphosphate, AICAR = 5-aminoimidazole-4-carboxamide ribonucleotide, AMP = adenosine monophosphate, ATIC = -aminoimidazole-4-carboxamide ribonucleotide transformylase/IMP cyclohydrolase, ATP = adenosine triphosphate, CBS = cystathionine-β-synthase, CCND1 = cyclin D1, CH3 = methyl group, CL = cystathionine lyase, DHF = dihydrofolate, DHFR = dihydrofolate reductase, dTMP = deoxythymidine-5′-monophosphate, dUMP = deoxyuridine-5′-monophosphate, FAICAR = 10-formyl-AICAR, FPGS = folylpolyglutamyl synthase, GGH = glutamyl hydrolase, IMP = inosine monophosphate, IMPDH2 = inosine 5′-monophosphate dehydrogenase, ITP = inosine triphosphate, ITPA = inosine triphosphate pyrophosphatase, MDR1 = multidrug resistance 1, MS = methionine synthase, MTHFD1 = methylenetetrahydrofolate dehydrogenase, MTHFR = methylenetetrahydrofolate reductase, MTR = methionine synthase, MTRR = methionine synthase reductase, MTX = methotrexate, MTX-PGs = methotrexate polyglutamates, RFC-1 = reduced folate carrier 1, SHMT = serine hydroxymethyltransferase, SLC16A7, SLC19A1, SLC46A1, and SLC22A11 = solute carriers, SLCO 1B1 = solute carrier organic anion transporter, THF = tetrahydrofolate, TSER = thymidylate synthase enhancer region, TYMS = thymidylate.
